citB regulon
Corynebacterium glutamicum ATCC 13032, CoryneRegNet 7

Regulator gene: cg0090

Activated targets (4):
Operon starting at cg3127
  - cg3127: experimental, PMID 19376865
  - cg3126: experimental, PMID 19376865
  - cg3125: experimental, PMID 19376865
- citP (cg0088): experimental, PMID 19376865
